Reaction: ATP:1D-myo-inositol-1,4,5-trisphosphate 3-phosphotransferase
KEGG reaction R03433

## Equation
ATP + D-myo-Inositol 1,4,5-trisphosphate <=> ADP + 1D-myo-Inositol 1,3,4,5-tetrakisphosphate

## Compounds
- ATP (C00002, C10H16N5O13P3)
- ADP (C00008, C10H15N5O10P2)
- D-myo-Inositol 1,4,5-trisphosphate (C01245, C6H15O15P3)
- 1D-myo-Inositol 1,3,4,5-tetrakisphosphate (C01272, C6H16O18P4)

## Substrate-product pairs
- ATP / ADP (RC00002)
- D-myo-Inositol 1,4,5-trisphosphate / 1D-myo-Inositol 1,3,4,5-tetrakisphosphate (RC00078)

## Pathways
- Inositol phosphate metabolism (map00562)
- Metabolic pathways (map01100)

## Modules
- Inositol phosphate metabolism, PI=> PIP2 => Ins(1,4,5)P3 => Ins(1,3,4,5)P4 (M00130)

## Enzymes
- inositol-trisphosphate 3-kinase (EC 2.7.1.127)

## Orthologs
- 1D-myo-inositol-triphosphate 3-kinase (ITPK, K00911): human ITPKA, ITPKB, ITPKC

## Cross-references
- RHEA: 11023
